CIH modulates glial cells in the CNS through various mechanisms
Chronic Intermittent Hypoxia‐Induced Neural Injury: Pathophysiology, Neurodegenerative Implications, and Therapeutic Insights. Nan‐Nan Jia, et al. CNS Neurosci Ther. 2025 Apr;31(4). PMC12012570, F2

CIH modulates glial cells in the CNS through various mechanisms. CIH may be involved in the pathogenesis of Parkinson's disease and cerebral apoplexy by inducing the release of DAMPs from neuronal cells to regulate the M1/M2 phenotypic switch in microglia and trigger neuroinflammation. CIH can regulate the M1/M2 phenotypic transition of microglia by inducing the release of DAMPs, activate the TLRs signaling pathway, inhibit the TOM1 signaling pathway by reducing the level of SENP1, regulate the A1/A2 phenotypic transition of astrocytes by activating the NLRP3/Caspase‐1/ASC/IL‐1β pathway, and promote iron accumulation in microglia by activating the TLR4/MyD88/NF‐κB pathway, thus participating in the pathogenesis of AD. CIH may increase the production of reactive oxygen species in oligodendrocytes and reduce the production of ATP by activating microglia‐induced oxidative stress, thus contributing to the pathogenesis of multiple sclerosis

Text mining of the figure suggests these Homo sapiens genes: SENP1, NLRP3, MYD88, TOM1, ROS1
